Organism: Bacillus subtilis 168
Source: SubtiWiki

Genes in order:
1. appD (BSU_11360): oligopeptide ABC transporter (ATP-binding protein))
2. appF (BSU_11370): oligopeptide ABC transporter (ATP-binding protein)
3. appA/1 (BSU_11381): oligopeptide ABC transporter
4. appA/2 (BSU_11382): oligopeptide ABC transporter
5. appB (BSU_11390): oligopeptide ABC transporter (permease)
6. appC (BSU_11400): oligopeptide ABC transporter (permease)

Repressed by: codY, scoC
Activated by: tnrA

Operon: appD to appC operon
